MNXR166616: reaction in the MetaNetX namespace

Reaction: UDP + H(+) + alpha-D-Glc-(1->2)-alpha-D-Glc-(1->3)-[alpha-D-Gal-(1->6)]-alpha-D-Glc-(1->3)-[L-alpha-D-Hep-(1->7)]-4-O-PO3(2-)-L-alpha-D-Hep-(1->3)-4-O-PO3(2-)-L-alpha-D-Hep-(1->5)-[alpha-Kdo-(2->4)]-alpha-Kdo-(2->6)-lipid A = UDP-alpha-D-glucose + alpha-D-Glc-(1->3)-[alpha-D-Gal-(1->6)]-alpha-D-Glc-(1->3)-[L-alpha-D-Hep-(1->7)]-4-O-PO3(2-)-L-alpha-D-Hep-(1->3)-4-O-PO3(2-)-L-alpha-D-Hep-(1->5)-[alpha-Kdo-(2->4)]-alpha-Kdo-(2->6)-lipid A
Mass and charge balanced.
Compounds:
- UDP (MNXM1102128; chebi:58223), C9H11N2O12P2, charge -3, SMILES O=C1C=CN([C@@H]2O[C@H](COP(=O)([O-])OP(=O)([O-])[O-])[C@@H](O)[C@H]2O)C(=O)N1
- H(+) (MNXM1; mnx:PROTON), H, charge 1, SMILES [H+]
- alpha-D-Glc-(1->2)-alpha-D-Glc-(1->3)-[alpha-D-Gal-(1->6)]-alpha-D-Glc-(1->3)-[L-alpha-D-Hep-(1->7)]-4-O-PO3(2-)-L-alpha-D-Hep-(1->3)-4-O-PO3(2-)-L-alpha-D-Hep-(1->5)-[alpha-Kdo-(2->4)]-alpha-Kdo-(2->6)-lipid A (MNXM734807; chebi:62003), C155H270N2O83P4, charge -10, SMILES CCCCCCCCCCCCCC(=O)O[C@H](CCCCCCCCCCC)CC(=O)O[C@@H]1[C@@H](NC(=O)C[C@@H](CCCCCCCCCCC)OC(=O)CCCCCCCCCCC)[C@H](OC[C@H]2O[C@H](OP(=O)([O-])[O-])[C@H](NC(=O)C[C@H](O)CCCCCCCCCCC)[C@@H](OC(=O)C[C@H](O)CCCCCCCCCCC)[C@@H]2O)O[C@H](CO[C@]2(C(=O)[O-])C[C@@H](O[C@]3(C(=O)[O-])C[C@@H](O)[C@@H](O)[C@@H]([C@H](O)CO)O3)[C@@H](O[C@H]3O[C@H]([C@@H](O)CO)[C@@H](OP(=O)([O-])[O-])[C@H](O[C@H]4O[C@H]([C@@H](O)COC5O[C@H]([C@@H](O)CO)[C@@H](O)[C@H](O)[C@@H]5O)[C@@H](OP(=O)([O-])[O-])[C@H](OC5O[C@H](COC6O[C@H](CO)[C@H](O)[C@H](O)[C@H]6O)[C@@H](O)[C@H](OC6O[C@H](CO)[C@@H](O)[C@H](O)[C@H]6OC6O[C@H](CO)[C@@H](O)[C@H](O)[C@H]6O)[C@H]5O)[C@@H]4O)[C@@H]3O)[C@@H]([C@H](O)CO)O2)[C@H]1OP(=O)([O-])[O-]
- UDP-alpha-D-glucose (MNXM1364019; chebi:58885), C15H22N2O17P2, charge -2, SMILES O=C1C=CN([C@@H]2O[C@H](COP(=O)([O-])OP(=O)([O-])O[C@H]3O[C@H](CO)[C@@H](O)[C@H](O)[C@H]3O)[C@@H](O)[C@H]2O)C(=O)N1
- alpha-D-Glc-(1->3)-[alpha-D-Gal-(1->6)]-alpha-D-Glc-(1->3)-[L-alpha-D-Hep-(1->7)]-4-O-PO3(2-)-L-alpha-D-Hep-(1->3)-4-O-PO3(2-)-L-alpha-D-Hep-(1->5)-[alpha-Kdo-(2->4)]-alpha-Kdo-(2->6)-lipid A (MNXM734805; chebi:62002), C149H260N2O78P4, charge -10, SMILES CCCCCCCCCCCCCC(=O)O[C@H](CCCCCCCCCCC)CC(=O)O[C@@H]1[C@@H](NC(=O)C[C@@H](CCCCCCCCCCC)OC(=O)CCCCCCCCCCC)[C@H](OC[C@H]2O[C@H](OP(=O)([O-])[O-])[C@H](NC(=O)C[C@H](O)CCCCCCCCCCC)[C@@H](OC(=O)C[C@H](O)CCCCCCCCCCC)[C@@H]2O)O[C@H](CO[C@]2(C(=O)[O-])C[C@@H](O[C@]3(C(=O)[O-])C[C@@H](O)[C@@H](O)[C@@H]([C@H](O)CO)O3)[C@@H](O[C@H]3O[C@H]([C@@H](O)CO)[C@@H](OP(=O)([O-])[O-])[C@H](O[C@H]4O[C@H]([C@@H](O)CO[C@H]5O[C@H]([C@@H](O)CO)[C@@H](O)[C@H](O)[C@@H]5O)[C@@H](OP(=O)([O-])[O-])[C@H](O[C@H]5O[C@H](CO[C@H]6O[C@H](CO)[C@H](O)[C@H](O)[C@H]6O)[C@@H](O)[C@H](O[C@H]6O[C@H](CO)[C@@H](O)[C@H](O)[C@H]6O)[C@H]5O)[C@@H]4O)[C@@H]3O)[C@@H]([C@H](O)CO)O2)[C@H]1OP(=O)([O-])[O-]

The same reaction in each source database:
- Rhea 30015: alpha-D-Glc-(1->3)-[alpha-D-Gal-(1->6)]-alpha-D-Glc-(1->3)-[L-alpha-D-Hep-(1->7)]-4-O-PO3(2-)-L-alpha-D-Hep-(1->3)-4-O-PO3(2-)-L-alpha-D-Hep-(1->5)-[alpha-Kdo-(2->4)]-alpha-Kdo-(2->6)-lipid A + UDP-alpha-D-glucose = alpha-D-Glc-(1->2)-alpha-D-Glc-(1->3)-[alpha-D-Gal-(1->6)]-alpha-D-Glc-(1->3)-[L-alpha-D-Hep-(1->7)]-4-O-PO3(2-)-L-alpha-D-Hep-(1->3)-4-O-PO3(2-)-L-alpha-D-Hep-(1->5)-[alpha-Kdo-(2->4)]-alpha-Kdo-(2->6)-lipid A + UDP + H(+)
